IFT140 (intraflagellar transport 140 homolog (Chlamydomonas))
Signalling relations curated in SPIKE. Organism: Homo sapiens.

Interacts with: RANBP2 (Y2H) [PMID 20936779]